demethylmenaquinone methyltransferase
EC 2.1.1.163
Class: Transferases > Transferring one-carbon groups > Methyltransferases
Systematic name: S-adenosyl-L-methione:demethylmenaquinone methyltransferase
Also called: S-adenosyl-L-methione---DMK methyltransferase; demethylmenaquinone C-methylase; 2-heptaprenyl-1,4-naphthoquinone methyltransferase; 2-demethylmenaquinone methyltransferase; S-adenosyl-L-methione:2-demethylmenaquinone methyltransferase

[Reaction]
- a demethylmenaquinol + S-adenosyl-L-methionine = a menaquinol + S-adenosyl-L-homocysteine

[Reactions in KEGG]
- Demethylmenaquinol + S-Adenosyl-L-methionine <=> Menaquinol + S-Adenosyl-L-homocysteine (R09736)

[Substrates]
- demethylmenaquinol; S-adenosyl-L-methionine

[Products]
- menaquinol; S-adenosyl-L-homocysteine

[Pathways]
- Ubiquinone and other terpenoid-quinone biosynthesis (map00130)
- Metabolic pathways (map01100)
- Biosynthesis of secondary metabolites (map01110)

[Comment]
- The enzyme catalyses the last step in menaquinone biosynthesis. It is able to accept substrates with varying polyprenyl side chain length (the chain length is determined by polyprenyl diphosphate synthase)[1]. The enzyme from Escherichia coli also catalyses the conversion of 2-methoxy-6-octaprenyl-1,4-benzoquinone to 5-methoxy-2-methyl-3-octaprenyl-1,4-benzoquinone during the biosynthesis of ubiquinone [4]. The enzyme probably acts on menaquinol rather than menaquinone.

[Orthologs]
- demethylmenaquinone methyltransferase / 2-methoxy-6-polyprenyl-1,4-benzoquinol methylase (ubiE, K03183): E. coli ubiE

[History]
- EC 2.1.1.163 created 2009

[References]
- Koike-Takeshita A et al. Identification of a novel gene cluster participating in menaquinone (vitamin K2) biosynthesis. Cloning and sequence determination of the 2-heptaprenyl-1,4-naphthoquinone methyltransferase gene of Bacillus stearothermophilus. J Biol Chem 272:12380-3 (1997) PMID:9139683
- Wissenbach U et al. An Escherichia coli mutant containing only demethylmenaquinone, but no menaquinone: effects on fumarate, dimethylsulfoxide, trimethylamine N-oxide and nitrate respiration. Arch Microbiol 158:68-73 (1992) PMID:1444716
- Catala F et al. [Properties of demethylmenaquinone C-methylase from Mycobacterium phlei] Int Z Vitaminforsch 40:363-73 (1970) PMID:5450997
- Lee PT et al. A C-methyltransferase involved in both ubiquinone and menaquinone biosynthesis: isolation and identification of the Escherichia coli ubiE gene. J Bacteriol 179:1748-54 (1997) PMID:9045837
